Relations of Homo sapiens DNAJB8 in Comparative Toxicogenomics Database, through Pathway Commons

DNAJB8 is affected by PhIP [PMID 20816883]; benzo[a]pyrene [PMID 27901495]; fonofos [PMID 22847954]; parathion [PMID 22847954]; terbufos [PMID 22847954]; valproic acid [PMID 29154799].